Organism: Erwinia tasmaniensis (strain DSM 17950 / CFBP 7177 / CIP 109463 / NCPPB 4357 / Et1/99)

Member: 7-cyano-7-deazaguanine synthase, gene queC (ETA_25000), UniProt B2VIU4, EC 6.3.4.20
  7-carboxy-7-carbaguanine + NH4(+) + 2 ATP => 7-cyano-7-carbaguanine + 2 AMP + 2 diphosphate + 2 H(+) [RHEA:27982]
  7-carboxy-7-carbaguanine + ATP + H(+) => 7-carboxyadenylyl-7-carbaguanine + diphosphate [RHEA:85175]
  7-carboxyadenylyl-7-carbaguanine + NH4(+) => 7-amido-7-carbaguanine + AMP + 2 H(+) [RHEA:85179]
  7-amido-7-carbaguanine + ATP => 7-iminomethyladenylyl-7-carbaguanine + diphosphate [RHEA:85183]
  7-iminomethyladenylyl-7-carbaguanine => 7-cyano-7-carbaguanine + AMP + H(+) [RHEA:85187]
  Cofactors: Zn(2+)
  Function: Catalyzes the ATP-dependent conversion of 7-carboxy-7-deazaguanine (CDG) to 7-cyano-7-deazaguanine (preQ(0)).
  Evidence for the pathway: by sequence model

Pathway: 7-cyano-7-deazaguanine biosynthesis (purine metabolism) in Erwinia tasmaniensis (strain DSM 17950 / CFBP 7177 / CIP 109463 / NCPPB 4357 / Et1/99).
